Pathway figure: Short-Chain Fatty Acids Derived from Gut Microbiota in Alzheimer's Disease
Paper: Mechanisms of Short-Chain Fatty Acids Derived from Gut Microbiota in Alzheimer's Disease. Xiao-hang Qian, et al. Aging Dis. 2022 Jul 11;13(4):1252-1266. PMC9286902, F1
Text mining of the figure suggests these Homo sapiens genes: AIMP2, SLC16A1, MCAT, MCPH1, TMPRSS11D, ADAMTS1, FFAR3, MAPK3, CRK, MAPK14, MAPK1, GRAP2, AHSA1, POLDIP2, MAPK11, MAPK12, MAPK13, MAPK8, MAPK9, MAPK10, FFAR2, NFKB1, RELA, RELB, REL, NFKB2, HCAR2, PTEN

Caption: An integral view of the cellular signal transduction pathway of SCFAs. Short-chain fatty acids (SCFAs) affect biological functions through two main pathways. They can bind G protein-coupled receptors on the surface of cell membranes (including GPR41, GPR43, and GPR109) to activate downstream NF-κB, MAPKs, and other signaling pathways. They can also enter cells through MCTs on the cell surface and participate in inhibiting HDACs or promoting HATs to regulate gene transcription. GPR, G protein-coupled receptor; NF-κB, nuclear factor-κB; MAPKs, mitogen-activated protein kinases; MCTs, monocarboxylate transporters; HDACs, histone deacetylases; HATs, histone acetyltransferases
